Sarma2012 - Interaction topologies of MAPK cascade (M1_K2_QSS_USEQ) (BioModels MODEL1204280033)

Publication: PMID 22748295

Sarma2012 - Interaction topologies of MAPK cascade (M1_K2_QSS_USEQ)
The paper presents the various interaction topologies between the kinases and phosphatases of MAPK cascade. They are represented as M1, M2, M3 and M4. The kinases of the cascades are MKKK, MKK and MK, and Phos1, Phos2 and Phos3 are phosphatases of the system. All three kinases in a M1 type network have specific phosphatases Phos1, Phos2 and Phos3 for the dephosphorylation process. In a M2 type system, kinases MKKK and MKK are dephosphorylated by Phos1 and MK is dephosphorylated by Phos2. The architecture of system like M3 is such that MKKK gets dephosphorylated by Phos1, whereas Phos2 dephosphorylates both MKK and MK. Finally, the MAPK cascade exhibiting more complex design of interaction such as M4 is such that MKKK and MKK are dephosphorylated by Phos1 whereas MKK and MK are dephosphorylated by Phos2. In addition, as it is plausible that the kinases can sequester their respective phosphatases by binding to them, this is considered in the design of the systems (PSEQ-sequestrated system; USEQ-Unsequestrated system). The robustness of different interaction designs of the systems is checked, considering both MichaelisMenten type kinetics (K1) and elementary mass action kinetics (K2). In the living systems, the MAPK cascade transmit both short and long duration signals where short duration signals trigger proliferation and long duration signals trigger cell differentiation. These signal variants are considered to interpret the systems behaviour. It is also tested how the robustness and signal response behaviour of K2 models are affected when K2 assumes quasi steady state (QSS). The combinations of the above variants resulted in 40 models (MODEL1204280001-40). All these 40 models are available from BioModels Database .
Models that correspond to type M4 with mass-action kinetics K2, in four condition 1) USEQ [ MODEL1204280020 - M4_K2_USEQ], 2) PSEQ [ MODEL1204280024 - M4_K2_PSEQ], 3) QSS_USEQ [ MODEL1204280036 - M4_K2_QSS_USEQ] and 4) QSS_PSEQ [ MODEL1204280040 - M4_K2_QSS_PSEQ] are available from the curated branch. The remaining 36 models can be accessed from the non-curated branch.
This model [ MODEL1204280033 - M1_K2_QSS_USEQ] correspond to type M1 with mass action kinetics K2, in QSS (quasi steady state) and USEQ (Unsequestrated ) condition. This model can accessed from the non-curated branch of BioModels Database .
This model is described in the article:
Different designs of kinase-phosphatase interactions and phosphatase sequestration shapes the robustness and signal flow in the MAPK cascade.
Sarma U, Ghosh I.
BMC Syst Biol. 2012 Jul 2;6(1):82.
Abstract:
ABSTRACT:
BACKGROUND: The three layer mitogen activated protein kinase (MAPK) signaling cascade exhibits different designs of interactions between its kinases and phosphatases. While the sequential interactions between the three kinases of the cascade are tightly preserved, the phosphatases of the cascade, such as MKP3 and PP2A, exhibit relatively diverse interactions with their substrate kinases. Additionally, the kinases of the MAPK cascade can also sequester their phosphatases. Thus, each topologically distinct interaction design of kinases and phosphatases could exhibit unique signal processing characteristics, and the presence of phosphatase sequestration may lead to further fine tuning of the propagated signal. RESULTS:
We have built four models of the MAPK cascade, each model with identical kinase-kinase interactions but unique kinases-phosphatases interactions. Our simulations unravelled that MAPK cascade's robustness to external perturbations is a function of nature of interaction between its kinases and phosphatases. The cascade's output robustness was enhanced when phosphatases were sequestrated by their target kinases. We uncovered a novel implicit/hidden negative feedback loop from the phosphatase MKP3 to its upstream kinase Raf-1, in a cascade resembling the B cell MAPK cascade. Notably, strength of the feedback loop was reciprocal to the strength of phosphatases' sequestration and stronger sequestration abolished the feedback loop completely. An experimental method to verify the presence of the feedback loop is also proposed. We further showed, when the models were activated by transient signal, memory (total time taken by the cascade output to reach its unstimulated level after removal of signal) of a cascade was determined by the specific designs of interaction among its kinases and phosphatases. CONCLUSIONS:
Differences in interaction designs among the kinases and phosphatases can differentially shape the robustness and signal response behaviour of the MAPK cascade and phosphatase sequestration dramatically enhances the robustness to perturbations in each of the cascade. An implicit negative feedback loop was uncovered from our analysis and we found that strength of the negative feedback loop is reciprocally related to the strength of phosphatase sequestration. Duration of output phosphorylation in response to a transient signal was also found to be determined by the individual cascade's kinase-phosphatase interaction design.

Compartments: compartment (size 1)

Species
- MKKK: symbol species_1; initial 300
- MKKK_P: symbol species_2; initial 0
- MKK: symbol species_3; initial 1200
- MKK_P: symbol species_4; initial 0
- MKK_PP: symbol species_5; initial 0
- MK: symbol species_6; initial 1200
- MK_P: symbol species_7; initial 0
- MK_PP: symbol species_8; initial 0
- P1: symbol species_9; initial 100
- P2: symbol species_10; initial 100
- P3: symbol species_11; initial 200
- Sig: symbol species_12; initial 20

Reactions
1. 1: MKKK => MKKK_P
   modifiers: Sig (raises the rate), MKKK
   rate = compartment_1 * function_1(species_1, parameter_1, k1, species_12)
   with k1 = 1
2. 2: MKKK_P => MKKK
   modifiers: P1 (raises the rate), MKKK, MKKK_P
   rate = compartment_1 * function_2(species_2, parameter_2, k2, species_9, species_1, parameter_3)
   with k2 = 0.086
3. 4: MKK_P => MKK_PP
   modifiers: MKKK_P (raises the rate), MKK (lowers the rate), MKK_P
   rate = compartment_1 * function_4(k4, species_2, species_4, parameter_7, species_3, parameter_6)
   with k4 = 15
4. 5: MKK_PP => MKK_P
   modifiers: MKK_P, MKK, P2 (raises the rate), MKK_PP
   rate = compartment_1 * function_5(k5, species_5, parameter_8, species_4, species_3, species_10, parameter_9, parameter_4)
   with k5 = 0.092
5. 6: MKK_P => MKK
   modifiers: MKK_PP (lowers the rate), MKK, P2 (raises the rate), MKK_P
   rate = compartment_1 * function_6(k6, species_4, parameter_9, species_5, species_3, species_10, parameter_8, parameter_4)
   with k6 = 0.086
6. 7: MK => MK_P
   modifiers: MKK_PP (raises the rate), MK_P, MK
   rate = compartment_1 * function_7(k7, species_5, species_6, parameter_10, species_7, parameter_11)
   with k7 = 0.01
7. 8: MK_P => MK_PP
   modifiers: MKK_PP (raises the rate), MK (lowers the rate), MK_P
   rate = compartment_1 * function_8(k7, species_5, species_7, parameter_11, species_6, parameter_10)
   with k7 = 15
8. 9: MK_PP => MK_P
   modifiers: MK_P, MK (lowers the rate), P3 (raises the rate), MK_PP
   rate = compartment_1 * function_9(k9, species_8, parameter_12, species_7, species_6, species_11, parameter_13, parameter_5)
   with k9 = 0.092
9. 10: MK_P => MK
   modifiers: MK_PP, MK, P3 (raises the rate), MK_P
   rate = compartment_1 * function_10(k10, species_7, parameter_13, species_8, species_6, species_11, parameter_12, parameter_5)
   with k10 = 0.086
10. 3: MKK => MKK_P
   modifiers: MKKK_P (raises the rate), MKK_P, MKK
   rate = compartment_1 * function_3(k3, species_2, species_3, parameter_6, species_4, parameter_7)
   with k3 = 0.01

Functions
- function_10(k10, MK_P, K10, MK_PP, MK, P3, K9, Kse3) = k10 * P3 * MK_P / K10 / (1 + MK / K9 + MK_P / K10 + MK_PP / Kse3)
- function_1(MKKK, K1, k1, Sig) = k1 * Sig * MKKK / (K1 + MKKK)
- function_2(MKKK_P, K2, k2, P1, MKKK, Kse1) = k2 * P1 * MKKK_P / K2 / (1 + MKKK_P / K2 + MKKK / Kse1)
- function_3(k3, MKKK_P, MKK, K3, MKK_P, K4) = k3 * MKKK_P * MKK / K3 / (1 + MKK / K3 + MKK_P / K4)
- function_4(k4, MKKK_P, MKK_P, K4, MKK, K3) = k4 * MKKK_P * MKK_P / K4 / (1 + MKK / K3 + MKK_P / K4)
- function_5(k5, MKK_PP, K5, MKK_P, MKK, P2, K6, Kse2) = k5 * P2 * MKK_PP / K5 / (1 + MKK_PP / K5 + MKK_P / K6 + MKK / Kse2)
- function_6(k6, MKK_P, K6, MKK_PP, MKK, P2, K5, Kse2) = k6 * P2 * MKK_P / K6 / (1 + MKK_PP / K5 + MKK_P / K6 + MKK / Kse2)
- function_7(k7, MKK_PP, MK, K7, MK_P, K8) = k7 * MKK_PP * MK / K7 / (1 + MK / K7 + MK_P / K8)
- function_8(k7, MKK_PP, MK_P, K8, MK, K7) = k7 * MKK_PP * MK_P / K8 / (1 + MK / K7 + MK_P / K8)
- function_9(k9, MK_PP, K9, MK_P, MK, P3, K10, Kse3) = k9 * P3 * MK_PP / K9 / (1 + MK / K9 + MK_P / K10 + MK_PP / Kse3)

Parameters
parameter_1 (K1) = 100; parameter_2 (K2) = 54.3; parameter_3 (Kse1) = 3e+51; parameter_4 (Kse2) = 3e+51; parameter_5 (Kse3) = 3e+51; parameter_6 (K3) = 50.5; parameter_7 (K4) = 500; parameter_8 (K5) = 24.3; parameter_9 (K6) = 108.6; parameter_10 (K7) = 50.5; parameter_11 (K8) = 500; parameter_12 (K9) = 24.3
parameter_13 (K10) = 108.6

Events
- event_1: when time > 60000, set species_12 = 0